4R-4-2prime-dihydroxyisoflavans (cpd36148) in ModelSEED biochemistry

formula C15H5O3R9, charge 0; SMILES *c1c(*)c(*)c(C2C(*)Oc3c(*)c(*)c(*)c(*)c3[C@@H]2O)c(O)c1*

Synonyms: a (4R)-4,2'-dihydroxyisoflavan

MetaCyc 4R-4-2prime-dihydroxyisoflavans

Consumed in:
- NADP + 4R-4-2prime-dihydroxyisoflavans <=> NADPH + H+ + 2prime-hydroxyisoflavanones (rxn43448)
- 4R-4-2prime-dihydroxyisoflavans <=> H2O + PTEROCARPANS (rxn45271)